SynGO synapse annotation of Cadm4
Organism: Rattus norvegicus
Type: Gene Ontology causal activity model
Rationale: Figure 4a: SynCAM 4 (CADM4) in enriched in synaptic plasma membrane biochemical fractions prepared from rat forebrain at P9 (as compared to e.g. synaptosomes), similar to SynCAM 1-3. Figure 5, 6: SynCAM 4 does not show homophilic cell adhesive interactions, unlike SynCAM 1-3, but does show heterophilic interactions with SynCAM 3, are demonstrated by cell-cell contact analysis in HEK293 cells. Figure 9: in mixed coculture assay of HEK 293 cells expressing SynCAM 1 or 2 seeded atop dissociated hippocampal cultures, SynCAM 1 and 2 recruit presynaptic marker proteins and engage each other in adhesive neuronal complexes. While this assay was not repeated for SynCAM 4 (e.g. with SynCAM 3), it is assumed that results from HEK 293 cells in Figure 6 similarly translate to cocultures.. Experimental description: most assays used brain tissue and cultures from rats: "For affinity chromatography on SynCAM extracellular domains, rat forebrain homogenate was prepared in homogenization buffer" "Electrophysiological analysis was performed in primary hippocampal cultures prepared from embryonic day 18 (E18) to E19 Sprague Dawley rats." "The indicated subcellular fractions were prepared from rat forebrain at P9." antibody: "Antibodies against SynCAM 4 (YU591) were raised in rabbits against the peptide CGGDGHKRKEEFFI, corresponding to the C-terminal sequence of the mouse protein with an N-terminal cysteine for coupling."

Annotated activities:
1. activity of Cadm4 [author statement without traceable support, cell fractionation, cell-based assay, confocal microscopy, direct assay, immunodetection assay, over expression analysis, qualitative western immunoblotting: PMID 18003830]
   part of: synaptic membrane adhesion (occurs in forebrain) [PMID 18003830]

Gene products: Cadm4